Pathway: AMP biosynthesis via de novo pathway
Organism: Marinomonas sp. (strain MWYL1)

Class: Purine metabolism

Sub-pathway: AMP from IMP
Step 1 of 2: Adenylosuccinate synthetase, gene purA (Mmwyl1_2626), UniProt A6VYL0, EC 6.3.4.4
  IMP + L-aspartate + GTP = N(6)-(1,2-dicarboxyethyl)-AMP + GDP + phosphate + 2 H(+) [RHEA:15753]
  Cofactors: Mg(2+)
  Location: Cytoplasm
  Function: Plays an important role in the de novo pathway of purine nucleotide biosynthesis. Catalyzes the first committed step in the biosynthesis of AMP from IMP.
  Evidence for the pathway: by sequence model
